Role of DKK4 in different signal pathway
Role of DKK4 in Tumorigenesis and Tumor Progression. Xinjia Cai, et al. Int J Biol Sci. 2018;14(6):616-621. PMC6001654, F1

Role of DKK4 in different signal pathway. Binding of TR to nucleotides 1645-1629 of promoter of DKK4 gene is related to T3-dependent DKK4 transcription. Triiodothyronine (T3) and TR up-regulate the mRNA and protein levels of DKK4 expression. 1α, 25-dihydroxyvitamin D3 might be able to inhibit DKK4 expression. There may be 2 mechanisms: (a) bonding of vitamin D receptor with DKK4 promoter; (b) mediately by the TCF/ β-catenin-connection sites. DKK4 inhibites activity of TCF/LEF and down-regulates nuclear β-catenin entry. As the downstream effector, c-Myc as well as cyclin D1 also expressed at a low level. Meanwhile DKK4 decreases levels of phosphorylated GSK3β and up-regulates levels of phosphorylated β-catenin to antagonize the canonical Wnt signaling. Activating canonical Wnt signaling can induce expression of DKK4 as a negative feedback loop. DKK4 up-regulates and phosphorylates c-Jun and activates the non-canonical JNK signaling. DKK4 can activate the MAPK signal pathway through coexpression with MAPK3.

Text mining of the figure suggests these Homo sapiens genes: VDR, DKK4, MAPK3, CTNNB1, GSK3B, CD44, CCND1
